heart contraction enabled by spe and gja1b (D.rerio)
Organism: Danio rerio
Type: Gene Ontology causal activity model

Activities:
1. activity of spen [PMID 33549680]
   is causally upstream of or within heart contraction [PMID 33549680]
2. activity of gja1b [PMID 33549680]
   is causally upstream of or within heart contraction [PMID 33549680]
Other statements:
- gja1b
- heart contraction
- molecular_function
- spen

Gene products: gja1b, spen